# 3-Butenylnitrile
KEGG compound C23242
Also called: Allyl cyanide; Propene-3-nitrile

Pathways:
  Glucosinolate biosynthesis (map00966)
